A biochemical reaction

Equation:
ADP + L-Serine <=> AMP + O-Phospho-L-serine

Compounds:
- ADP (C00008, C10H15N5O10P2)
- AMP (C00020, C10H14N5O7P)
- L-Serine (C00065, C3H7NO3)
- O-Phospho-L-serine (C01005, C3H8NO6P)

Substrate-product pairs:
- L-Serine / O-Phospho-L-serine (RC00017)

Pathways:
- Cysteine and methionine metabolism (map00270)
- Metabolic pathways (map01100)

The reaction described above: ADP:L-serine 3-phosphotransferase
KEGG reaction R12342

Enzymes:
- L-serine kinase (ADP) (EC 2.7.1.226)

Orthologs:
- L-serine kinase (ADP) (serK, K23370)
